Curated chemical-gene interactions, Comparative Toxicogenomics Database
Organism: Drosophila melanogaster

Interactions in context:
- DJ-1BETA gene mutant form results in increased abundance of the compound (PMID 20423725)

Effects on cell and tissue processes:
- [5-hydroxymethylfurfural results in increased detection of oxidative stress] which results in increased abundance of the compound, in Embryo, Nonmammalian (PMID 38754806)
- [Cadmium results in increased detection of oxidative stress] which results in increased abundance of the compound (PMID 35307728)
- [5-hydroxymethylfurfural results in increased reactive oxygen species metabolic process] which results in increased abundance of the compound, in Embryo, Nonmammalian, Intestines (PMID 38754806)
- CAT protein affects the reaction [[[lead acetate co-treated with Lead] affects reactive oxygen species metabolic process] which results in increased abundance of the compound], in Brain (PMID 34560124)
- [Dextran Sulfate affects reactive oxygen species metabolic process] which results in increased abundance of the compound, in Intestines (PMID 35217026)
- [imidacloprid affects reactive oxygen species metabolic process] which results in increased abundance of the compound, in Head (PMID 34000340)
- [imidacloprid affects reactive oxygen species metabolic process] which results in increased abundance of the compound, in Body Regions (PMID 34000340)
- [[lead acetate co-treated with Lead] affects reactive oxygen species metabolic process] which results in increased abundance of the compound, in Brain (PMID 34560124)
- [ND-75 protein affects reactive oxygen species metabolic process] which results in increased abundance of the compound, in Intestines (PMID 35217026)
- safranal inhibits the reaction [[ND-75 protein affects reactive oxygen species metabolic process] which results in increased abundance of the compound], in Intestines (PMID 35217026)
- SOD1 protein affects the reaction [[[lead acetate co-treated with Lead] affects reactive oxygen species metabolic process] which results in increased abundance of the compound], in Brain (PMID 34560124)

Compound: Reactive Oxygen Species (MeSH D017382)
